Curated chemical-gene interactions, Comparative Toxicogenomics Database
Organism: Mus musculus

Interactions in context:
- the compound inhibits the reaction [lipopolysaccharide, Escherichia coli O111 B4 results in increased expression of IL1B protein] (PMID 30924981)
- the compound inhibits the reaction [lipopolysaccharide, Escherichia coli O111 B4 results in increased expression of IL6 protein] (PMID 30924981)
- the compound inhibits the reaction [lipopolysaccharide, Escherichia coli O111 B4 results in increased activity of MPO protein] (PMID 30924981)
- the compound inhibits the reaction [lipopolysaccharide, Escherichia coli O111 B4 results in increased phosphorylation of NFKBIA protein] (PMID 30924981)
- the compound inhibits the reaction [lipopolysaccharide, Escherichia coli O111 B4 results in increased phosphorylation of RELA protein] (PMID 30924981)
- the compound inhibits the reaction [lipopolysaccharide, Escherichia coli O111 B4 results in increased expression of RHO mRNA] (PMID 30924981)
- the compound inhibits the reaction [lipopolysaccharide, Escherichia coli O111 B4 results in increased expression of RHO protein] (PMID 30924981)
- the compound inhibits the reaction [lipopolysaccharide, Escherichia coli O111 B4 results in increased expression of ROCK1 mRNA] (PMID 30924981)
- the compound inhibits the reaction [lipopolysaccharide, Escherichia coli O111 B4 results in increased expression of ROCK1 protein] (PMID 30924981)
- the compound inhibits the reaction [lipopolysaccharide, Escherichia coli O111 B4 results in increased expression of ROCK2 mRNA] (PMID 30924981)
- the compound inhibits the reaction [lipopolysaccharide, Escherichia coli O111 B4 results in increased expression of ROCK2 protein] (PMID 30924981)
- the compound inhibits the reaction [lipopolysaccharide, Escherichia coli O111 B4 results in increased expression of TNF protein] (PMID 30924981)

Effects on cell and tissue processes:
- the compound inhibits the reaction [lipopolysaccharide, Escherichia coli O111 B4 results in increased inflammatory response], in Lung (PMID 30924981)
- the compound inhibits the reaction [[lipopolysaccharide, Escherichia coli O111 B4 results in increased lipid catabolic process] which results in increased abundance of Malondialdehyde], in Lung (PMID 30924981)
- the compound inhibits the reaction [lipopolysaccharide, Escherichia coli O111 B4 results in increased neutrophil migration], in Lung (PMID 30924981)
- the compound inhibits the reaction [lipopolysaccharide, Escherichia coli O111 B4 results in decreased superoxide dismutase activity], in Lung (PMID 30924981)

Compound: alkannin (MeSH C018204)
